Signed pathway graph from Reactome. Organism: Homo sapiens.

- GTP activates or gives rise to (+) HIV-1 transcription complex containing 3 nucleotide long transcript; HIV-1 transcription complex containing 11 nucleotide long transcript; HIV-1 transcription complex containing transcript to +30; PPi
- RNA Polymerase II (unphosphorylated):TFIIF complex activates or gives rise to (+) PPi
- HIV-1 transcription complex activates or gives rise to (+) HIV-1 transcription complex containing 3 nucleotide long transcript; PPi
- HIV-1 transcription complex containing 4 nucleotide long transcript is a complex of GTP, HIV-1 transcription complex containing 3 nucleotide long transcript
- TFIIA is a complex of RNA Polymerase II (unphosphorylated):TFIIF complex, HIV-1 transcription complex containing 4 nucleotide long transcript, GTP
- TFIID is a complex of HIV-1 transcription complex containing 4 nucleotide long transcript, GTP
- TFIIE is a complex of HIV-1 transcription complex containing 4 nucleotide long transcript, GTP
- HIV-1 transcription complex containing 9 nucleotide long transcript is a complex of HIV-1 transcription complex containing 4 nucleotide long transcript, GTP
- HIV-1 transcription complex containing 9 nucleotide long transcript activates or gives rise to (+) HIV-1 transcription complex containing 11 nucleotide long transcript; PPi
- HIV-1 transcription complex containing 11 nucleotide long transcript activates or gives rise to (+) HIV-1 transcription complex containing transcript to +30; PPi
- TFIIH activates or gives rise to (+) PPi
- PPi is released or formed from HIV-1 transcription complex containing 3 nucleotide long transcript, HIV-1 transcription complex containing 4 nucleotide long transcript, GTP
- GTF2B is released or formed from TFIIH, RNA Polymerase II (unphosphorylated):TFIIF complex, GTP, HIV-1 transcription complex containing 3 nucleotide long transcript

Genes (1): GTF2B

Pathway: RNA Polymerase II HIV-1 Promoter Escape